benzoyl-CoA biosynthesis

Organism: Arabidopsis thaliana
Source: AraCyc 15.0

Identifier: PWY-6458
Synonyms: benzoyl-coenzyme A biosynthesis
Pathway class: Aromatic Compound Biosynthesis
Linked pathways: (E)-cinnamoyl-CoA -> trans-cinnamoyl-CoA biosynthesis; salicylate -> volatile benzenoid biosynthesis I (ester formation); benzoyl-CoA -> salicylate biosynthesis II -> benzoate biosynthesis I (CoA-dependent, β-oxidative) -> volatile benzenoid biosynthesis I (ester formation)
Evidence: experimental
References: PMID 12511484, 11219576

Summary:
General Background

Benzoyl-CoA is an important precursor to a number of different compounds. In plants, volatile benzenoids derived from benzoyl-CoA, such as benzylbenzoate, can serve as aroma compounds [PMID 12226525, 15326281, 15286288] or defense signals [PMID 19400653, 19820324]. Meanwhile, polyketides derived from benzoyl-CoA in bacteria may have antibiotic and other effects [PMID 12502351]. 

About This Pathway

Following the initial activation of trans-cinnamic acid with CoA in the trans-cinnamoyl-CoA biosynthesis pathway, the three reactions shown in this pathway are expected to share similarities with the β-oxidation process involved in fatty acid metabolism. These reactions, from (E)-cinnamoyl-CoA to benzoyl-CoA will likely require the sequential activities of an enoyl-CoA hydratase, a dehydrogenase, and a thiolase [PMID 15286288]. 

Enzymes catalyzing two of these steps have been identified in bacteria [PMID 12502351], but the dehydrogenase has not yet been found. In plants, none of the enzymes predicted to participate in this pathway have been cloned or characterized to date, but radiotracer studies provide strong evidence for the existence of this pathway [PMID 11219576].

Reaction steps:
1. (E)-cinnamoyl-CoA + H2O => 3-hydroxy-3-phenylpropanoyl-CoA (EC 4.2.1; RXN-2002)
   no enzyme is linked to this step in the database
2. 3-hydroxy-3-phenylpropanoyl-CoA + NADP+ => 3-oxo-3-phenylpropanoyl-CoA + H+ + NADPH (EC 1.1.1.35; RXN-2003)
   no enzyme is linked to this step in the database
3. 3-oxo-3-phenylpropanoyl-CoA + coenzyme A => benzoyl-CoA + acetyl-CoA (EC 2.3.1.16; RXN-2006)
   no enzyme is linked to this step in the database
